Reaction: ADP (MNXM40333) + NADPH (MNXM738702) + S-formylglutathione (MNXM741595) = NADP(+) (MNXM5) + S-(hydroxymethyl)glutathione (MNXM726277)
Not balanced or not checked.
Compounds:
- ADP (MNXM40333; chebi:456216), C10H12N5O10P2, charge -3, SMILES NC1=NC=NC2=C1N=CN2[C@@H]1O[C@H](COP(=O)([O-])OP(=O)([O-])[O-])[C@@H](O)[C@H]1O
- NADPH (MNXM738702; chebi:57783), C21H26N7O17P3, charge -4, SMILES NC(=O)C1=CN([C@@H]2O[C@H](COP(=O)([O-])OP(=O)([O-])OC[C@H]3O[C@@H](N4C=NC5=C4N=CN=C5N)[C@H](OP(=O)([O-])[O-])[C@@H]3O)[C@@H](O)[C@H]2O)C=CC1
- S-formylglutathione (MNXM741595; chebi:57688), C11H16N3O7S, charge -1, SMILES [NH3+][C@@H](CCC(=O)N[C@@H](CSC=O)C(=O)NCC(=O)[O-])C(=O)[O-]
- NADP(+) (MNXM5; chebi:58349), C21H25N7O17P3, charge -3, SMILES NC(=O)C1=CC=C[N+]([C@@H]2O[C@H](COP(=O)([O-])OP(=O)([O-])OC[C@H]3O[C@@H](N4C=NC5=C4N=CN=C5N)[C@H](OP(=O)([O-])[O-])[C@@H]3O)[C@@H](O)[C@H]2O)=C1
- S-(hydroxymethyl)glutathione (MNXM726277; chebi:58758), C11H18N3O7S, charge -1, SMILES [NH3+][C@@H](CCC(=O)N[C@@H](CSCO)C(=O)NCC(=O)[O-])C(=O)[O-]

The same reaction in each source database:
- ModelSEED: NADP + S-(Hydroxymethyl)glutathione = NADPH + ADP + S-Formylglutathione

Names: S-(hydroxymethyl)glutathione:NADP+ oxidoreductase; R07140_c; S-(hydroxymethyl)glutathione dehydrogenase
EC numbers: 1.1.1.284 (S-(hydroxymethyl)glutathione dehydrogenase)
Source identifiers: ModelSEED rxn31723
MetaNetX MNXR180029
